Caption: Diagram of a possible mechanism by which SG improved DCD. In DM rats, inhibition of PI3K signaling resulted in histological changes in the hippocampus by promoting tau phosphorylation and inducing apoptosis of hippocampal neurons. Activation of PI3K signaling pathway was associated with SG-induced amelioration of DCD.
Paper: Sleeve gastrectomy attenuated diabetes-related cognitive decline in diabetic rats. Huanxin Ding, et al. Front Endocrinol (Lausanne). 2022;13:1015819. PMC9669300, F6
Pathway figure: Sleeve gastrectomy attenuated diabetes-related cognitive decline in diabetic rats
